A biosynthetic gene cluster
Organism: Pseudomonas aeruginosa (NCBI taxon 287)
Biosynthetic class: saccharide
Locus: AF035937.1
Annotation: completeness unknown, quality questionable.

Genes, in cluster order
rpsA (AAF23994.1; 267 aa, + strand): RpsA
AAF23995.1 (94 aa, + strand): Ihf-Beta. predicted role: other
wzz (AAF23996.1; 285 aa, + strand): Wzz
wbpO (AAF23997.1; 422 aa, + strand): WbpO. predicted role: biosynthetic, additional
wbpP (AAF23998.1; 341 aa, + strand): WbpP. predicted role: biosynthetic, additional; domain order NAD_binding_4
wbpQ (AAF23999.1; 65 aa, + strand): WbpQ
wzx (AAF24000.1; 474 aa, + strand): Wzx. predicted role: biosynthetic, additional; domains Polysacc_synt
wbpR (AAF24001.1; 348 aa, + strand): WbpR. predicted role: biosynthetic, additional; domains Glycos_transf_1
wbpS (AAF24002.1; 627 aa, + strand): WbpS. predicted role: biosynthetic, additional; domains GATase_7, Asn_synthase
wbpT (AAF23993.1; 383 aa, + strand): WbpT. predicted role: biosynthetic, additional; domains Glycos_transf_1
wbpU (AAF23992.1; 376 aa, + strand): WbpU. predicted role: biosynthetic, additional; domains Glycos_transf_1
wbpV (AAF23991.1; 320 aa, + strand): WbpV. predicted role: biosynthetic, additional; domain order NAD_binding_4
wbpL (AAF23990.1; 346 aa, + strand): WbpL. predicted role: biosynthetic, additional; domains Glycos_transf_4
wbpM (AAF23989.1; 665 aa, + strand): WbpM. predicted role: biosynthetic, additional; domain order NAD_binding_4

References: PMID 10627048

This cluster makes O-antigen (MIBiG BGC0000781).

Compounds
O-antigen